# Energy production and conversion

Organism: Bacteria and Archaea
Source: COG database 2024

Orthologous groups:
- AcoB: Pyruvate/2-oxoglutarate/acetoin dehydrogenase complex, dehydrogenase (E1) component, beta subunit (COG0022)
- Mdh: Malate/lactate dehydrogenase (COG0039)
- SucC: Succinyl-CoA synthetase, beta subunit (COG0045)
- AtpD: FoF1-type ATP synthase, beta subunit (COG0055)
- AtpA: FoF1-type ATP synthase, alpha subunit (COG0056)
- SucD: Succinyl-CoA synthetase, alpha subunit (COG0074)
- FumC: Fumarate hydratase class II (COG0114)
- FAHD1: Oxaloacetate decarboxylase and tautomerase, fumarylacetoacetate (FAA) hydrolase family (COG0179)
- Ppa: Inorganic pyrophosphatase (COG0221)
- AtpG: FoF1-type ATP synthase, gamma subunit (COG0224)
- GpsA: Glycerol-3-phosphate dehydrogenase (COG0240)
- BisC: Anaerobic selenocysteine-containing dehydrogenase (COG0243)
- GlpC: Fe-S cluster-containing oxidoreductase, includes glycolate oxidase subunit GlcF (COG0247)
- GlcD: FAD/FMN-containing lactate dehydrogenase/glycolate oxidase (COG0277)
- Pta: Phosphotransacetylase (includes Pta, EutD and phosphobutyryltransferase) (COG0280)
- SfcA: Malic enzyme (COG0281)
- AckA: Acetate kinase (COG0282)
- NapH: Polyferredoxin NapH (COG0348)
- AtpC: FoF1-type ATP synthase, epsilon subunit (COG0355)
- AtpB: FoF1-type ATP synthase, membrane subunit a (COG0356)
- GldA: Glycerol dehydrogenase or related enzyme, iron-containing ADH family (COG0371)
- GltA: Citrate synthase (COG0372)
- HyaB: Ni,Fe-hydrogenase I large subunit (COG0374)
- NuoB: NADH:ubiquinone oxidoreductase 20 kD subunit (chain B) or related Fe-S oxidoreductase (COG0377)
- YqaE: Membrane potential modulator PMP3/YqaE, plasma membrane proteolipid 3 (PMP3)/Esi3/RCI2/UPF0057 family (COG0401)
- NorV: Flavorubredoxin (COG0426)
- ACH1: Propionyl CoA:succinate CoA transferase (COG0427)
- SsuE: NAD(P)H-dependent FMN reductase (COG0431)
- ECM4: Glutathionyl-hydroquinone reductase (COG0435)
- HybA: Fe-S-cluster-containing dehydrogenase component (DMSO reductase) (COG0437)
- LeuB: Isocitrate/isopropylmalate dehydrogenase (COG0473)
- SdhB: Succinate dehydrogenase/fumarate reductase, Fe-S protein subunit (COG0479)
- AceF: Pyruvate/2-oxoglutarate dehydrogenase complex, dihydrolipoamide acyltransferase (E2) component (COG0508)
- Icd: Isocitrate dehydrogenase (COG0538)
- Gph: Phosphoglycolate phosphatase, HAD superfamily (COG0546)
- GlpK: Glycerol kinase (COG0554)
- SucA: 2-oxoglutarate dehydrogenase complex, dehydrogenase (E1) component, and related enzymes (COG0567)
- GlpA: Glycerol-3-phosphate dehydrogenase (COG0578)
- Qor: NADPH:quinone reductase or related Zn-dependent oxidoreductase (COG0604)
- Fdx: Ferredoxin (COG0633)
- AtpE: FoF1-type ATP synthase, membrane subunit c/Archaeal/vacuolar-type H+-ATPase, subunit K (COG0636)
- FixC: Dehydrogenase (flavoprotein) (COG0644)
- NuoD: NADH:ubiquinone oxidoreductase 49 kD subunit (chain D) (COG0649)
- HyfC: Formate hydrogenlyase subunit HyfC (COG0650)
- HyfB: Formate hydrogenlyase subunit 3/Multisubunit Na+/H+ antiporter, MnhD subunit (COG0651)
- WrbA: Multimeric flavodoxin WrbA, includes NAD(P)H:quinone oxidoreductase (COG0655)
- PorA: Pyruvate:ferredoxin oxidoreductase or related 2-oxoacid:ferredoxin oxidoreductase, alpha subunit (COG0674)
- HyaD: Ni,Fe-hydrogenase maturation factor (COG0680)
- AtpF: FoF1-type ATP synthase, membrane subunit b or b' (COG0711)
- AtpH: FoF1-type ATP synthase, delta subunit (COG0712)
- NuoK: NADH:ubiquinone oxidoreductase subunit 11 or 4L (chain K) (COG0713)
- FldA: Flavodoxin (COG0716)
- QcrA/PetC: Rieske Fe-S protein (COG0723)
- NfnB: Nitroreductase (COG0778)
- CcdA: Cytochrome c biogenesis protein CcdA (COG0785)
- NuoA: NADH:ubiquinone oxidoreductase subunit 3 (chain A) (COG0838)
- NuoJ: NADH:ubiquinone oxidoreductase subunit 6 (chain J) (COG0839)
- CyoB: Heme/copper-type cytochrome/quinol oxidase, subunit 1 (COG0843)
- NuoC: NADH:ubiquinone oxidoreductase 27 kD subunit (chain C) (COG0852)
- NuoH: NADH:ubiquinone oxidoreductase subunit 1 (chain H) (COG1005)
- NuoN: NADH:ubiquinone oxidoreductase subunit 2 (chain N) (COG1007)
- NuoM: NADH:ubiquinone oxidoreductase subunit 4 (chain M) (COG1008)
- NuoL: NADH:ubiquinone oxidoreductase subunit 5 (chain L)/Na+/H+ antiporter, MnhA subunit/Na+:bicarbonate transporter, MpsA subunit (COG1009)
- PorB: Pyruvate:ferredoxin oxidoreductase or related 2-oxoacid:ferredoxin oxidoreductase, beta subunit (COG1013)
- PorC: Pyruvate:ferredoxin oxidoreductase or related 2-oxoacid:ferredoxin oxidoreductase, gamma subunit (COG1014)
- Hmp: Hemoglobin-like flavoprotein (COG1017)
- Fpr: Flavodoxin/ferredoxin--NADP reductase (COG1018)
- FwdB: Formylmethanofuran dehydrogenase subunit B (COG1029)
- NuoG: NADH dehydrogenase/NADH:ubiquinone oxidoreductase 75 kD subunit (chain G) (COG1034)
- FrhB: Coenzyme F420-reducing hydrogenase, beta subunit (COG1035)
- AfpA: Archaeal flavoprotein (COG1036)
- PycA: Pyruvate carboxylase (COG1038)
- PatZN: Acyl-CoA synthetase (NDP forming) (COG1042)
- AcnA: Aconitase A (COG1048)
- AcnB: Aconitase B (COG1049)
- LdhA: Lactate dehydrogenase or related 2-hydroxyacid dehydrogenase (COG1052)
- SdhA: Succinate dehydrogenase/fumarate reductase, flavoprotein subunit (COG1053)
- FrmA: Zn-dependent alcohol/formaldehyde dehydrogenase (COG1062)
- AcoA: TPP-dependent pyruvate or acetoin dehydrogenase subunit alpha (COG1071)
- CcmF: Cytochrome c biogenesis protein CcmF (COG1138)
- LutB: L-lactate utilization protein LutB, contains a ferredoxin-type domain (COG1139)
- NarY: Nitrate reductase beta subunit (COG1140)
- Fer: Ferredoxin (COG1141)
- HycB: Fe-S-cluster-containing hydrogenase component 2 (COG1142)
- NuoI: Formate hydrogenlyase subunit 6/NADH:ubiquinone oxidoreductase 23 kD subunit (chain I) (COG1143)
- PorD: Pyruvate:ferredoxin oxidoreductase or related 2-oxoacid:ferredoxin oxidoreductase, delta subunit (COG1144)
- NapF: Ferredoxin (COG1145)
- HdrA: Heterodisulfide reductase, subunit A (polyferredoxin) (COG1148)
- HdrC: Heterodisulfide reductase, subunit C (COG1150)
- Hcp: Hydroxylamine reductase (hybrid-cluster protein) (COG1151)
- CdhA: CO dehydrogenase/acetyl-CoA synthase alpha subunit (COG1152)
- FwdD: Formylmethanofuran dehydrogenase subunit D (COG1153)
- NtpA: Archaeal/vacuolar-type H+-ATPase catalytic subunit A/Vma1 (COG1155)
- NtpB: Archaeal/vacuolar-type H+-ATPase subunit B/Vma2 (COG1156)
- AzoR: FMN-dependent NADH-azoreductase (COG1182)
- PPX1: Inorganic pyrophosphatase/exopolyphosphatase (COG1227)
- FwdA: Formylmethanofuran dehydrogenase subunit A (COG1229)
- Lpd: Dihydrolipoamide dehydrogenase (E3) component of pyruvate/2-oxoglutarate dehydrogenase complex or glutathione oxidoreductase (COG1249)
- NirB: NAD(P)H-nitrite reductase, large subunit (COG1251)
- Ndh: NADH dehydrogenase, FAD-containing subunit (COG1252)
- AcyP: Acylphosphatase (COG1254)
- NtpI: Archaeal/vacuolar-type H+-ATPase subunit I/STV1 (COG1269)
- AppC: Cytochrome bd-type quinol oxidase, subunit 1 (COG1271)
- PepCK: Phosphoenolpyruvate carboxykinase, GTP-dependent (COG1274)
- PntB: NAD/NADP transhydrogenase beta subunit (COG1282)
- QcrB/PetB: Cytochrome b subunit of the bc complex (COG1290)
- AppB: Cytochrome bd-type quinol oxidase, subunit 2 (COG1294)
- GltP: Na+/H+-dicarboxylate symporter (COG1301)
- LldD: FMN-dependent dehydrogenase, includes L-lactate dehydrogenase and type II isopentenyl diphosphate isomerase (COG1304)
- CutB: Aldehyde, CO, or xanthine dehydrogenase, FAD-binding subunit (COG1319)
- ResB: Cytochrome c biogenesis protein ResB (COG1333)
- NqrD: Na+-transporting NADH:ubiquinone oxidoreductase, subunit NqrD (COG1347)
- YgiN: Quinol monooxygenase YgiN (COG1359)
- NtpE: Archaeal/vacuolar-type H+-ATPase subunit E/Vma4 (COG1390)
- NtpD: Archaeal/vacuolar-type H+-ATPase subunit D/Vma8 (COG1394)
- NtpF: Archaeal/vacuolar-type H+-ATPase subunit F/Vma7 (COG1436)
- EutG: Alcohol dehydrogenase, class IV (COG1454)
- CdhE: CO dehydrogenase/acetyl-CoA synthase gamma subunit (corrinoid Fe-S protein) (COG1456)
- FdhD: Formate dehydrogenase assembly factor FdhD, a sulfurtransferase (COG1526)
- NtpC: Archaeal/vacuolar-type H+-ATPase subunit C/Vma6 (COG1527)
- CoxL: Aldehyde, CO or xanthine dehydrogenase, Mo-binding subunit (COG1529)
- LutC: L-lactate utilization protein LutC, contains LUD domain (COG1556)
- SatP: Succinate-acetate transporter SatP (COG1584)
- YotD: Rubrerythrin (COG1592)
- CdhC: CO dehydrogenase/acetyl-CoA synthase beta subunit (COG1614)
- LldP: L-lactate permease (COG1620)
- CyoA: Heme/copper-type cytochrome/quinol oxidase, subunit 2 (COG1622)
- NifB: Fe-S oxidoreductase, related to NifB/MoaA family (COG1625)
- NatB: ABC-type Na+ efflux pump, permease component NatB (COG1668)
- NqrA: Na+-transporting NADH:ubiquinone oxidoreductase, subunit NqrA (COG1726)
- HyaA: Ni,Fe-hydrogenase I small subunit (COG1740)
- NhaC: Na+/H+ antiporter NhaC/MleN (COG1757)
- Fae: Formaldehyde-activating enzyme (5,6,7,8-tetrahydromethanopterin hydrolyase) (COG1795)
- NqrB: Na+-transporting NADH:ubiquinone oxidoreductase, subunit NqrB (COG1805)
- FumA: Tartrate dehydratase beta subunit/Fumarate hydratase class I, C-terminal domain (COG1838)
- CyoC: Heme/copper-type cytochrome/quinol oxidase, subunit 3 (COG1845)
- RutF: FMN reductase RutF, DIM6/NTAB family (COG1853)
- PckA: Phosphoenolpyruvate carboxykinase, ATP-dependent (COG1866)
- CdhB: CO dehydrogenase/acetyl-CoA synthase epsilon subunit (COG1880)
- PflD: Pyruvate-formate lyase (COG1882)
- OadB: Na+-transporting oxaloacetate/methylmalonyl-CoA decarboxylase, beta subunit (COG1883)
- NuoF: NADH:ubiquinone oxidoreductase, NADH-binding 51 kD subunit (chain F) (COG1894)
- FadH: NADH:flavin reductase, Old Yellow Enzyme (OYE) family (COG1902)
- NuoE: NADH:ubiquinone oxidoreductase 24 kD subunit (chain E) (COG1905)
- FrhD: Coenzyme F420-reducing hydrogenase, delta subunit (COG1908)
- Mtd: F420-dependent methylenetetrahydromethanopterin dehydrogenase (COG1927)
- FrhG: Coenzyme F420-reducing hydrogenase, gamma subunit (COG1941)
- TtdA: Tartrate dehydratase alpha subunit/Fumarate hydratase class I, N-terminal domain (COG1951)
- CstA: Carbon starvation protein CstA (peptide/pyruvate transporter) (COG1966)
- HyaC: Ni,Fe-hydrogenase I cytochrome b subunit (COG1969)
- YqdH: Alcohol dehydrogenase YqhD, Fe-dependent ADH family (COG1979)
- SdhC: Succinate dehydrogenase/fumarate reductase, cytochrome b subunit (COG2009)
- CccA: Cytochrome c, mono- and diheme variants (COG2010)
- AIM24: AIM24 protein, required for mitochondrial respiration (COG2013)
- FixB: Electron transfer flavoprotein, alpha subunit FixB (COG2025)
- SORL: Desulfoferrodoxin, superoxide reductase-like (SORL) domain (COG2033)
- Ftr: Formylmethanofuran:tetrahydromethanopterin formyltransferase (COG2037)
- MsrP: Molybdopterin-dependent catalytic subunit of periplasmic DMSO/TMAO and protein-methionine-sulfoxide reductases (COG2041)
- HdrB: Heterodisulfide reductase, subunit B (COG2048)
- AllD: Malate/lactate/ureidoglycolate dehydrogenase, LDH2 family (COG2055)
- CdhD: CO dehydrogenase/acetyl-CoA synthase delta subunit (corrinoid Fe-S protein) (COG2069)
- CutS: Aldehyde, CO, or xanthine dehydrogenase, Fe-S subunit, CoxS/CutS family (COG2080)
- FixA: Electron transfer flavoprotein, alpha and beta subunits (COG2086)
- SdhD: Succinate dehydrogenase, hydrophobic anchor subunit (COG2142)
- NarJ: Nitrate reductase assembly protein NarJ, required for insertion of molybdenum cofactor (COG2180)
- NarI: Nitrate reductase gamma subunit (COG2181)
- FwdE: Formylmethanofuran dehydrogenase subunit E (COG2191)
- NqrE: Na+-transporting NADH:ubiquinone oxidoreductase, subunit NqrE (COG2209)
- YrkE: Peroxiredoxin family protein (COG2210)
- FwdC: Formylmethanofuran dehydrogenase subunit C (COG2218)
- AceA: Isocitrate lyase (COG2224)
- AceB: Malate synthase (COG2225)
- PPK2: Polyphosphate kinase 2, PPK2 family (COG2326)
- CcmE: Cytochrome c biogenesis protein CcmE (COG2332)
- Ppc: Phosphoenolpyruvate carboxylase (COG2352)
- YdhV: Aldehyde:ferredoxin oxidoreductase (COG2414)
- FmdA: Acetamidase/formamidase (COG2421)
- ForE: Mo-containing formate dehydrogenase ForCE, ForE/YjgD subunit (COG2427)
- FixX: Ferredoxin-like protein FixX (COG2440)
- AceE: Pyruvate dehydrogenase complex, dehydrogenase (E1) component (COG2609)
- MsrQ: Heme-binding membrane subunit of periplasmic DMSO/TMAO and protein-methionine-sulfoxide reductases (COG2717)
- PhnB: Zn-dependent glyoxalase, PhnB family (COG2764)
- NtpH: Archaeal/vacuolar-type H+-ATPase subunit H (COG2811)
- PrpF: 2-Methylaconitate cis-trans-isomerase PrpF (2-methyl citrate pathway) (COG2828)
- IcdM: Monomeric isocitrate dehydrogenase (COG2838)
- CitM: Mg2+/citrate symporter (COG2851)
- CYT1: Cytochrome c1 (COG2857)
- CytC553: Cytochrome c553 (COG2863)
- FdnI: Cytochrome b subunit of formate dehydrogenase (COG2864)
- NqrC: Na+-transporting NADH:ubiquinone oxidoreductase, subunit NqrC (COG2869)
- NqrF: Na+-transporting NADH:ubiquinone oxidoreductase, subunit NqrF (COG2871)
- RnfB: Na+-translocating ferredoxin:NAD+ oxidoreductase RNF, RnfB subunit (COG2878)
- YjjP: Succinate/dicarboxylate transporter YjjP, DUF1212 family (COG2966)
- NqrM: Na+-NQR maturation protein NqrM (COG2991)
- CcoO: Cbb3-type cytochrome oxidase, cytochrome c subunit FixO (COG2993)
- MpsB: Na+:bicarbonate transporter, MpsB/DabA subunit, DUF2309 family (COG3002)
- NhaA: Na+/H+ antiporter NhaA (COG3004)
- NapC: Tetraheme cytochrome c subunit NapC of nitrate or TMAO reductase (COG3005)
- FrdC: Fumarate reductase subunit C (COG3029)
- CybB: Cytochrome b561 (COG3038)
- NapB: Nitrate reductase cytochrome c-type subunit NapB (COG3043)
- CitF: Citrate lyase, alpha subunit (COG3051)
- CitD: Acyl-carrier protein (citrate lyase gamma subunit) (COG3052)
- CitC: Citrate lyase synthetase CitC (COG3053)
- FdhE: Formate dehydrogenase maturation protein FdhE (COG3058)
- NhaB: Na+/H+ antiporter NhaB (COG3067)
- DcuC: C4-dicarboxylate transporter DcuC (COG3069)
- FrdD: Fumarate reductase subunit D (COG3080)
- NrfF: Cytochrome c-type biogenesis protein CcmH/NrfF (COG3088)
- CyoD: Heme/copper-type cytochrome/quinol oxidase, subunit 4 (COG3125)
- COX11: Cytochrome c oxidase assembly protein Cox11 (COG3175)
- TctC: Tripartite-type tricarboxylate transporter, extracytoplasmic receptor component TctC (COG3181)
- CcoH: Putative cytochrome oxidase assembly factor, CcoH/FixH family (COG3198)
- TlcC: ATP/ADP translocase (COG3202)
- BlueCu: Azurin (COG3241)
- CytC5: Cytochrome c5 (COG3245)
- FrhA: Coenzyme F420-reducing hydrogenase, alpha subunit (COG3259)
- HycG: Ni,Fe-hydrogenase III small subunit (COG3260)
- HycE2: Ni,Fe-hydrogenase III large subunit (COG3261)
- HycE1: Ni,Fe-hydrogenase III component G (COG3262)
- NhaP2: NhaP-type Na+/H+ and K+/H+ antiporter with C-terminal TrkAC and CorC domains (COG3263)
- CcoN: Cbb3-type cytochrome oxidase, subunit 1 (COG3278)
- PntA: NAD/NADP transhydrogenase alpha subunit (COG3288)
- DmsC: DMSO reductase anchor subunit DmsC (COG3302)
- AtpI: FoF1-type ATP synthase accessory protein AtpI (COG3312)
- SbtA: Na+-dependent bicarbonate transporter SbtA (COG3329)
- CtaG: Cytochrome c oxidase assembly protein CtaG (COG3336)
- ForC: Mo-containing formate dehydrogenase ForCE, catalytic subunit (COG3383)
- 2Fe2S: 2Fe-2S ferredoxin (COG3411)
- Buk: Butyrate kinase (COG3426)
- CoxG: Carbon monoxide dehydrogenase subunit CoxG (COG3427)
- Cyc7: Cytochrome c2 (COG3474)
- CitS: Na+/citrate or Na+/malate symporter (COG3493)
- TMEM175: pH-regulated proton channel, TMEM175/DUF1211 family (COG3548)
- YjjB: Succinate/dicarboxylate exporter YjjB, DUF3815 family (COG3610)
- OadG: Na+-transporting oxaloacetate/methylmalonyl-CoA decarboxylase, gamma subunit (COG3630)
- CytB: Cytochrome b subunit of Ni2+-dependent hydrogenase (COG3658)
- NDUFA12: NADH:ubiquinone oxidoreductase NDUFA12 subunit (Leigh syndrome) (COG3761)
- CybC: Soluble cytochrome b562 (COG3783)
- PetE: Plastocyanin (COG3794)
- OVP1: Na+ or H+-translocating membrane pyrophosphatase (COG3808)
- CytC556: Cytochrome c556 (COG3909)
- EhaL: Energy-converting hydrogenase Eha subunit L (COG4035)
- EhaG: Energy-converting hydrogenase Eha subunit G (COG4036)
- EhaF: Energy-converting hydrogenase Eha subunit F (COG4037)
- EhaE: Energy-converting hydrogenase Eha subunit E (COG4038)
- EhaD: Energy-converting hydrogenase Eha subunit D (COG4039)
- EhaC: Energy-converting hydrogenase Eha subunit C (COG4040)
- EhaB: Energy-converting hydrogenase Eha subunit B (COG4041)
- EhaA: Energy-converting hydrogenase Eha subunit A (COG4042)
- Mth: 5,10-methenyltetrahydromethanopterin hydrogenase (COG4074)
- EhaH: Energy-converting hydrogenase Eha subunit H (COG4078)
- EhaM: Energy-converting hydrogenase A subunit M (COG4084)
- Tam: Trans-aconitate methyltransferase (COG4106)
- ActP: Na+(or H+)/acetate symporter ActP (COG4147)
- YdfG: NADP-dependent 3-hydroxy acid dehydrogenase YdfG (COG4221)
- IorA: TPP-dependent indolepyruvate ferredoxin oxidoreductase, alpha subunit (COG4231)
- NrfG: Cytochrome c-type biogenesis protein CcmH/NrfG (COG4235)
- HyfE: Hydrogenase-4 membrane subunit HyfE (COG4237)
- FLAP1: FLAP1 protein, involved in response to fluctuating light, FLAP1/DUF1517 family (COG4371)
- Ycf48: Photosystem II stability/assembly factor Ycf48 (COG4447)
- NapE: Periplasmic nitrate reductase system, NapE component (COG4459)
- NatA: ABC-type Na+ transport system, ATPase component NatA (COG4555)
- Nar1: Iron only hydrogenase large subunit, C-terminal domain (COG4624)
- CytC552: Cytochrome c551/c552 (COG4654)
- RnfC: Na+-translocating ferredoxin:NAD+ oxidoreductase  RNF, RnfC subunit (COG4656)
- RnfA: Na+-translocating ferredoxin:NAD+ oxidoreductase RNF, RnfA subunit (COG4657)
- RnfD: Na+-translocating ferredoxin:NAD+ oxidoreductase  RNF, RnfD subunit (COG4658)
- RnfG: Na+-translocating ferredoxin:NAD+ oxidoreductase RNF, RnfG subunit (COG4659)
- RnfE: Na+-translocating ferredoxin:NAD+ oxidoreductase  RNF, RnfE subunit (COG4660)
- CcoQ: Cbb3-type cytochrome oxidase, subunit 3 (COG4736)
- FtrB: Ferredoxin-thioredoxin reductase, catalytic subunit (COG4802)
- PdhI: Pyruvate dehydrogenase inhibitor PdhI/YneR, related to HesB/YadR/YfhF family (COG4841)
- CydC: ABC-type transport system involved in cytochrome bd biosynthesis, fused ATPase and permease components (COG4987)
- CydD: ABC-type transport system involved in cytochrome bd biosynthesis, ATPase and permease components (COG4988)
- MtbC1: Methanogenic corrinoid protein MtbC1 (COG5012)
- NarG: Nitrate reductase alpha subunit (COG5013)
- OadA1: Pyruvate/oxaloacetate carboxyltransferase (COG5016)
- CYB5: Cytochrome b involved in lipid metabolism (COG5274)
- AtpZ: FoF1-type ATP synthase AtpZ/Atp1/AtpQ subunit, putative Ca2+/Mg2+ transporter (COG5336)
- Cbp3: Ubiquinol-cytochrome C chaperone Cbp3 (COG5452)
- CRR6: NAD(P)H dehydrogenase cyanobacteria/chloroplast-specific assembly factor CRR6 (COG5474)
- Bacteriorhodopsin (COG5524)
- HybB: Ni/Fe-hydrogenase 2 integral membrane subunit HybB (COG5557)
- COX4: Cytochrome c oxidase subunit IV (COG5605)
- MpsC: Na+-translocating membrane potential-generating system subunit MpsC, DUF2294 family (COG5609)
- NdhL: NAD(P)H dehydrogenase cyanobacteria/chloroplast subunit L (COG5671)
- NdhM: NAD(P)H dehydrogenase cyanobacteria/chloroplast subunit M (COG5672)
- NdhN: NAD(P)H dehydrogenase cyanobacteria/chloroplast subunit N (COG5673)
- NdhO: NAD(P)H dehydrogenase cyanobacteria/chloroplast subunit O (COG5674)
- PetH: Ferredoxin-NADP+ oxidoreductase PetH, often fused with N-terminal CpcD domain (COG5675)
- CytM: Cytochrome cM (COG5676)
- PetJ: Cytochrome c6 (COG5677)
- PetA: Cytochrome b6f complex cytochrome f subunit, PetA (COG5678)
- PetD: Cytochrome b6f complex subunit IV, PetD, 17 kd cytochrome b (COG5679)
- PetG: Cytochrome b6f complex subunit V, PetG (COG5680)
- PetL: Cytochrome b6f complex subunit VI, PetL/Ycf7 (COG5681)
- PetM: Cytochrome b6f complex subunit VII, PetM/Ycf31 (COG5682)
- PetN: Cytochrome b6f complex subunit VIII, PetN/Ycf6 (COG5683)
- ApcA: Allophycocyanin alpha chain (COG5684)
- ApcB: Allophycocyanin beta chain (COG5685)
- ApcC: Phycobilisome linker polypeptide (COG5686)
- CpcA: Phycocyanin alpha chain, CpcA/CpeB (COG5687)
- CpcB: Phycocyanin/phycoerythrin beta chain, CpcB/CpeB (COG5688)
- CpcD: Phycobilisome linker protein CpcD (COG5689)
- Ycf58: Phycocyanobilin lyase CpeS/CpcS (=Ycf58) (COG5690)
- CpeT: Phycocyanobilin lyase CpeT/CpcT (COG5691)
- PcyA: Phycocyanobilin:ferredoxin oxidoreductase (COG5692)
- ApcE: Phycobilisome linker protein ApcE (COG5693)
- ApcE-CpcD: Phycobilisome linker ApcECpcD fusion protein (COG5694)
- NdhP: NAD(P)H dehydrogenase cyanobacteria/chloroplast subunit P (COG5695)
- NdhQ: NAD(P)H dehydrogenase cyanobacteria/chloroplast subunitQ (COG5696)
- PsaA: Photosystem I reaction center subunit A1, PsaA (COG5701)
- PsaB: Photosystem I reaction center subunit A2, PsaB (COG5702)
- PsaC: Photosystem I reaction center iron-sulfur center subunit VII, PsaC (COG5703)
- PsaD: Photosystem I reaction center subunit II, PsaD (COG5704)
- PsaE: Photosystem I reaction center subunit IV, PsaE (COG5705)
- PsaF: Photosystem I reaction center subunit III, PsaF (COG5706)
- PsaI: Photosystem I reaction center subunit VIII, PsaI (COG5707)
- PsaJ: Photosystem I reaction center subunit IX, PsaJ (COG5708)
- PsaK: Photosystem I reaction center subunit X, PsaK (COG5709)
- PsaL: Photosystem I reaction center subunit XI, PsaL (COG5710)
- PsaM: Photosystem I reaction center subunit XII, PsaM (COG5711)
- Ycf4: Photosystem I assembly protein Ycf4 (COG5712)
- Ycf3: Photosystem I assembly protein Ycf3, contains TPR repeats (COG5713)
- Ycf37: Photosystem I assembly protein Ycf37, contains TPR repeats (COG5714)
- Ycf33: Photosystem I auxiliary component Ycf33, involved in cyclic electron transport (COG5715)
- PsbA: Photosystem II reaction center D1, PsbA (COG5716)
- PsbB: Photosystem II reaction center chlorophyll a-binding protein CP47, PsbB (COG5717)
- PsbC: Photosystem II reaction center chlorophyll a-binding protein CP43, PsbC (COG5718)
- PsbD: Photosystem II reaction center D2, PsbD (COG5719)
- PsbE: Photosystem II cytochrome b559 alpha subunit, PsbE (COG5720)
- PsbF: Photosystem II cytochrome b559 beta chain, PsbF (COG5721)
- PsbH: Photosystem II reaction center 10 kDa phosphoprotein, PsbH (COG5722)
- PsbI: Photosystem II reaction center protein I, PsbI, oxygen-evolving center (COG5723)
- PsbJ: Photosystem II reaction center protein J, PsbJ (COG5724)
- PsbK: Photosystem II reaction center protein K, PsbK (COG5725)
- PsbL: Photosystem II reaction center protein L, PsbL (COG5726)
- PsbM: Photosystem II reaction center protein M, PsbM (COG5727)
- PsbN: Photosystem II reaction center protein N, PsbN (COG5728)
- PsbO: Photosystem II reaction center Mn-stabilizing protein, PsbO (COG5729)
- PsbP: Photosystem II reaction center protein P, PsbP (COG5730)
- PsbT: Photosystem II reaction center protein T, PsbT/Ycf8 (COG5731)
- Psb28: Photosystem II assembly factor Psb28/Ycf79 (COG5732)
- PsbX: Photosystem II reaction center protein X, PsbX (COG5733)
- PsbY: Photosystem II reaction center protein Y, PsbY (COG5734)
- PsbZ: Photosystem II reaction center protein Z, PsbZ/Ycf9 (COG5735)
- Psb27: Photosystem II assembly protein Psb27 (COG5736)
- PsbU: Photosystem II 12 kDa extrinsic protein PsbU (COG5737)
- PsbV: Photosystem II cytochrome c550, PsbV (COG5738)
- PsbQ: Photosystem II oxygen-evolving enhancer PsbQ/CyanoQ (COG5739)
- THF1: Photosystem II biogenesis protein Psb29 (thylakoid formation protein THF1) (COG5740)
- Ycf12: Photosystem II subunit Psb30 (=Ycf12) (COG5741)
- IsiA: Chlorophyll-binding protein PcbABC/IsiA (COG5742)
- LHCA5: Photosystem I light harvesting complex protein, LHCA5/LHCA6/HLI5/Ycf17 family (COG5743)
- PsbC2: PsbC-PsaL fusion protein (COG5744)
- PsaX: Photosystem I protein PsaX (COG5745)
- Atp1: FoF1-type ATP synthase subunit Atp1, cyanobacterial family (COG5756)
- AtpR: Na+-translocating membrane ATPase (N-ATPase) assembly subunit AtpR (COG5757)
- Tab2: RNA-binding protein Tab2, reqiured for psaB translation (COG5758)
- PetP: Cyanobacterial/red algae cytochrome b6f complex subunit PetP (=Ycf86), DUF2862 (PF11061) family (COG5760)
- Cp12: Cyanobacterial/chloroplast protein CP12, regulates Calvin cycle by forming a complex with GAPDH and phosphoribulokinase (COG5761)
- PM23: Uncharacterized cyanobacterial/plant protein PM23 (seed maturation protein), contains DUF760 (PF05542) domain (COG5762)
- Ycf20: Cyanobacterial/chloroplast protein Ycf20, involved in dissipation of absorbed light energy, DUF565 (PF04483) domain (COG5763)
- Ycf34: Cyanobacterial/chloroplast FeS cluster protein Ycf34, regulator of photosynthetic electron transport, PF10718 domain (COG5764)
- Ycf35: Uncharacterized cyanobacterial/chloroplast stress-induced protein Ycf35, DUF1257 domain (COG5765)
- Ycf36: Uncharacterized cyanobacterial/chloroplast membrane protein Ycf36, DUF1230 (PF06799) domain (COG5766)
- Ycf51: Uncharacterized cyanobacterial/chloroplast membrane protein Ycf51, DUF2518 (PF10726) domain (COG5767)
- Ycf55: Cyanobacterial response regulator with REC-Ycf55 domain architecture (COG5768)
- Tic20: Cyanobacterial/chloroplast membrane protein Tic20/Ycf60, involved in chloroplast protein import (COG5769)
- Ycf66: Uncharacterized cyanobacterial protein with Ycf66_N domain (COG5770)
- Pro0776: Uncharacterized cyanobacterial/chloroplast protein Pro0776, algal eyespot protein with methylated Arg, DUF1350 (PF07082) domain (COG5771)
- Tic21: Cyanobacterial/chloroplast membrane protein Tic21, involved in chloroplast protein import, DUF3611 (PF12263) domain (COG5772)
- Pro0765: Uncharacterized cyanobacterial/plant membrane protein Pro0765, DUF3082 (PF11282) domain (COG5773)
- Ccb1: Cytochrome b6 maturation protein CCB1 (COG5774)
- Ccr2: Thylakoid membrane protein DAC/CCR2, involved in assembly of b6/f complex and response to cold stress, DUF3007 (PF11460) family (COG5775)
- PH: Bacterial PH (pleckstrin homology) domain (COG5776)
- Pro0498: Uncharacterized cyanobacterial/plant membrane protein Pro0498, contains N-terminal TPR repeats (COG5777)
- Pam68: Photosystem II assembly factor PAM68, DUF3464 (PF11947) domain (COG5778)
- TAP/TPM: Thylakoid acid phosphatase, contains TAP/TPM domain (COG5779)
- Ape1: Acclimation of photosynthesis to environment protein APE1, affects chlorophyll fluorescence, DUF2854 (PF11016) domain (COG5780)
- Ccb2: Cytochrome b6 maturation protein CCB2 (COG5781)
- NdhV: NAD(P)H dehydrogenase cyanobacteria/chloroplast-specific subunit NdhV, DUF2996 domain (COG5782)
- CSAP: Chloroplast senescence-associated protein CSAP, DUF1997 (PF09366) domain (COG5783)
- Pro1025: Uncharacterized cyanobacterial/plant protein Pro1025, DUF3531 (PF12049) domain (COG5784)
- Cr066: Uncharacterized cyanobacterial/chloroplast protein CR066, DUF3172 (PF11371) domain (COG5785)
- LPA3: Cyanobacterial/plant protein LPA3, possible role in PSII assembly, DUF1995 (PF09353) domain (COG5786)
- Alr2454: Uncharacterized cyanobacterial/plant protein Alr2454, DUF3067 (PF11267) family (COG5787)
- SipA: Cyanobacterial/chloroplast protein SipA, regulator of sensor kinase NblS (Hik33), DUF3148 (PF11347) family (COG5788)
- Pro1627: Uncharacterized cyanobacterial/plant protein Pro1627, DUF3143 (PF11341) family (COG5789)
- NdhS: NAD(P)H dehydrogenase cyanobacteria/chloroplast-specific subunit S (CRR31) (COG5790)
- CRR7: NAD(P)H dehydrogenase cyanobacteria/chloroplast-specific auxiliary subunit CRR7 (COG5791)
- CBS-CP12: Fusion of CP12 with N-terminal CBS domain pair (COG5792)
- PufC: Photosynthetic reaction center cytochrome c subunit PufC (COG5795)
- AmoA: Ammonia monooxygenase AmoA subunit (COG6126)
- AmoB: Ammonia monooxygenase AmoB subunit, cupredoxin domain (COG6127)
- AmoC: Ammonia monooxygenase/methane monooxygenase C subunit AmoC/PmoC (COG6128)
- AmoX: Ammonia monooxygenase AmoX subunit (COG6129)
- AmoY: Ammonia monooxygenase AmoY subunit (COG6130)
- AmoZ: Ammonia monooxygenase AmoZ subunit (COG6131)
- PmoA: Methane monooxygenase subunit A (COG6132)
- PmoB: Methane monooxygenase subunit B, contains two cupredoxin domains (COG6133)
- MtmB: Monomethylamine methyltransferase (COG6134)
- MtbB: Dimethylamine methyltransferase MtbB (COG6135)
- AvECN: Cytochrome c552 family protein, a component of extracellular cytochrome nanowires (COG6138)
- PcECN: Multiheme cytochrome C, may be a component of extracellular cytochrome nanowires (COG6139)
